Text mining of the figure suggests these Homo sapiens genes: LRP6, GSK3B, CTNNB1

Caption: Schematic showing that HLY78 inhibits neuronal apoptosis through the LRP6/GSK3β/β-catenin signaling pathway after SAH.
Paper: HLY78 Attenuates Neuronal Apoptosis via the LRP6/GSK3β/β-Catenin Signaling Pathway After Subarachnoid Hemorrhage in Rats. Xu Luo, et al. Neurosci Bull. 2020 Oct;36(10):1171-1181. PMC7532258, F8
Pathway figure: HLY78 Attenuates Neuronal Apoptosis via the LRP6/GSK3B/Beta-Catenin Signaling Pathway After Subarachnoid Hemorrhage in Rats
